1,2-Dimethylhydrazine (part 3 of 4)
Rattus norvegicus, Comparative Toxicogenomics Database, MeSH D019813

- [APC protein affects the susceptibility to 1,2-Dimethylhydrazine] which results in increased expression of PRR7 mRNA (PMID 27840820)
- [APC protein affects the susceptibility to 1,2-Dimethylhydrazine] which results in increased expression of PTBP3 mRNA (PMID 27840820)
- [APC protein affects the susceptibility to 1,2-Dimethylhydrazine] which results in increased expression of PTPRCAP mRNA (PMID 27840820)
- [APC protein affects the susceptibility to 1,2-Dimethylhydrazine] which results in increased expression of RAB32 mRNA (PMID 27840820)
- [APC protein affects the susceptibility to 1,2-Dimethylhydrazine] which results in increased expression of RAD54L2 mRNA (PMID 27840820)
- [APC protein affects the susceptibility to 1,2-Dimethylhydrazine] which results in increased expression of RASAL2 mRNA (PMID 27840820)
- [APC protein affects the susceptibility to 1,2-Dimethylhydrazine] which results in increased expression of RAX mRNA (PMID 27840820)
- [APC protein affects the susceptibility to 1,2-Dimethylhydrazine] which results in increased expression of RBP4 mRNA (PMID 27840820)
- [APC protein affects the susceptibility to 1,2-Dimethylhydrazine] which results in increased expression of REG3B mRNA (PMID 27840820)
- [APC protein affects the susceptibility to 1,2-Dimethylhydrazine] which results in increased expression of RETNLA mRNA (PMID 27840820)
- [APC protein affects the susceptibility to 1,2-Dimethylhydrazine] which results in increased expression of RETNLB mRNA (PMID 27840820)
- [APC protein affects the susceptibility to 1,2-Dimethylhydrazine] which results in increased expression of RGCC mRNA (PMID 27840820)
- [APC protein affects the susceptibility to 1,2-Dimethylhydrazine] which results in increased expression of RGMA mRNA (PMID 27840820)
- [APC protein affects the susceptibility to 1,2-Dimethylhydrazine] which results in increased expression of RHOX5 mRNA (PMID 27840820)
- [APC protein affects the susceptibility to 1,2-Dimethylhydrazine] which results in increased expression of RPGR mRNA (PMID 27840820)
- [APC protein affects the susceptibility to 1,2-Dimethylhydrazine] which results in increased expression of RPRD1B mRNA (PMID 27840820)
- [APC protein affects the susceptibility to 1,2-Dimethylhydrazine] which results in increased expression of RPS27L mRNA (PMID 27840820)
- [APC protein affects the susceptibility to 1,2-Dimethylhydrazine] which results in increased expression of RXFP2 mRNA (PMID 27840820)
- [APC protein affects the susceptibility to 1,2-Dimethylhydrazine] which results in increased expression of S100A8 mRNA (PMID 27840820)
- [APC protein affects the susceptibility to 1,2-Dimethylhydrazine] which results in increased expression of S100A9 mRNA (PMID 27840820)
- [APC protein affects the susceptibility to 1,2-Dimethylhydrazine] which results in increased expression of S100B mRNA (PMID 27840820)
- [APC protein affects the susceptibility to 1,2-Dimethylhydrazine] which results in increased expression of S1PR1 mRNA (PMID 27840820)
- [APC protein affects the susceptibility to 1,2-Dimethylhydrazine] which results in increased expression of SCN7A mRNA (PMID 27840820)
- [APC protein affects the susceptibility to 1,2-Dimethylhydrazine] which results in increased expression of SECTM1 mRNA (PMID 27840820)
- [APC protein affects the susceptibility to 1,2-Dimethylhydrazine] which results in increased expression of SERTAD2 mRNA (PMID 27840820)
- [APC protein affects the susceptibility to 1,2-Dimethylhydrazine] which results in increased expression of SH2B2 mRNA (PMID 27840820)
- [APC protein affects the susceptibility to 1,2-Dimethylhydrazine] which results in increased expression of SLC16A11 mRNA (PMID 27840820)
- [APC protein affects the susceptibility to 1,2-Dimethylhydrazine] which results in increased expression of SLC35D3 mRNA (PMID 27840820)
- [APC protein affects the susceptibility to 1,2-Dimethylhydrazine] which results in increased expression of SLC38A4 mRNA (PMID 27840820)
- [APC protein affects the susceptibility to 1,2-Dimethylhydrazine] which results in increased expression of SLC39A10 mRNA (PMID 27840820)
- [APC protein affects the susceptibility to 1,2-Dimethylhydrazine] which results in increased expression of SOCS6 mRNA (PMID 27840820)
- [APC protein affects the susceptibility to 1,2-Dimethylhydrazine] which results in increased expression of SPATS2L mRNA (PMID 27840820)
- [APC protein affects the susceptibility to 1,2-Dimethylhydrazine] which results in increased expression of SPINK1 mRNA (PMID 27840820)
- [APC protein affects the susceptibility to 1,2-Dimethylhydrazine] which results in increased expression of SPINK4 mRNA (PMID 27840820)
- [APC protein affects the susceptibility to 1,2-Dimethylhydrazine] which results in increased expression of SPRY4 mRNA (PMID 27840820)
- [APC protein affects the susceptibility to 1,2-Dimethylhydrazine] which results in increased expression of SPTBN4 mRNA (PMID 27840820)
- [APC protein affects the susceptibility to 1,2-Dimethylhydrazine] which results in increased expression of SVAL1 mRNA (PMID 27840820)
- [APC protein affects the susceptibility to 1,2-Dimethylhydrazine] which results in increased expression of TACC1 mRNA (PMID 27840820)
- [APC protein affects the susceptibility to 1,2-Dimethylhydrazine] which results in increased expression of TBX2 mRNA (PMID 27840820)
- [APC protein affects the susceptibility to 1,2-Dimethylhydrazine] which results in increased expression of TFF1 mRNA (PMID 27840820)
- [APC protein affects the susceptibility to 1,2-Dimethylhydrazine] which results in increased expression of TFF3 mRNA (PMID 27840820)
- [APC protein affects the susceptibility to 1,2-Dimethylhydrazine] which results in increased expression of THUMPD1 mRNA (PMID 27840820)
- [APC protein affects the susceptibility to 1,2-Dimethylhydrazine] which results in increased expression of TMCC2 mRNA (PMID 27840820)
- [APC protein affects the susceptibility to 1,2-Dimethylhydrazine] which results in increased expression of TMPRSS7 mRNA (PMID 27840820)
- [APC protein affects the susceptibility to 1,2-Dimethylhydrazine] which results in increased expression of TNFRSF11B mRNA (PMID 27840820)
- [APC protein affects the susceptibility to 1,2-Dimethylhydrazine] which results in increased expression of TP53INP2 mRNA (PMID 27840820)
- [APC protein affects the susceptibility to 1,2-Dimethylhydrazine] which results in increased expression of TXLNB mRNA (PMID 27840820)
- [APC protein affects the susceptibility to 1,2-Dimethylhydrazine] which results in increased expression of USP24 mRNA (PMID 27840820)
- [APC protein affects the susceptibility to 1,2-Dimethylhydrazine] which results in increased expression of VASN mRNA (PMID 27840820)
- [APC protein affects the susceptibility to 1,2-Dimethylhydrazine] which results in increased expression of VCAM1 mRNA (PMID 27840820)
- [APC protein affects the susceptibility to 1,2-Dimethylhydrazine] which results in increased expression of XCL1 mRNA (PMID 27840820)
- [APC protein affects the susceptibility to 1,2-Dimethylhydrazine] which results in increased expression of YDJC mRNA (PMID 27840820)
- [APC protein affects the susceptibility to 1,2-Dimethylhydrazine] which results in increased expression of ZFP36 mRNA (PMID 27840820)
- [APC protein affects the susceptibility to 1,2-Dimethylhydrazine] which results in increased expression of ZFP758 mRNA (PMID 27840820)
- [APC protein affects the susceptibility to 1,2-Dimethylhydrazine] which results in increased expression of ZFP799 mRNA (PMID 27840820)
- [APC protein affects the susceptibility to 1,2-Dimethylhydrazine] which results in increased expression of ZP2 mRNA (PMID 27840820)
- p-coumaric acid inhibits the reaction [1,2-Dimethylhydrazine results in decreased expression of ATF4 protein] (PMID 29879413)
- [1,2-Dimethylhydrazine co-treated with Artesunate] results in increased expression of BAX protein (PMID 29031619)
- asiatic acid inhibits the reaction [1,2-Dimethylhydrazine results in decreased expression of BAX protein] (PMID 29108773)
- Gallic Acid inhibits the reaction [1,2-Dimethylhydrazine results in increased expression of BAX protein] (PMID 31925992)
- piclamilast inhibits the reaction [1,2-Dimethylhydrazine results in decreased expression of BAX mRNA] (PMID 34627785)
- [1,2-Dimethylhydrazine co-treated with Artesunate] results in decreased expression of BCL2 protein (PMID 29031619)
- asiatic acid inhibits the reaction [1,2-Dimethylhydrazine results in increased expression of BCL2 protein] (PMID 29108773)
- Gallic Acid inhibits the reaction [1,2-Dimethylhydrazine results in decreased expression of BCL2 protein] (PMID 31925992)
- Olive Oil inhibits the reaction [1,2-Dimethylhydrazine results in increased expression of BCL2 protein] (PMID 15309441)
- piclamilast inhibits the reaction [1,2-Dimethylhydrazine results in increased expression of BCL2 mRNA] (PMID 34627785)
- asiatic acid inhibits the reaction [1,2-Dimethylhydrazine results in decreased expression of CASP3 protein] (PMID 29108773)
- epigallocatechin gallate promotes the reaction [Sulindac inhibits the reaction [1,2-Dimethylhydrazine results in decreased expression of CASP3 protein]] (PMID 29999212)
- Gallic Acid inhibits the reaction [1,2-Dimethylhydrazine results in increased expression of CASP3 protein] (PMID 31925992)
- kaempferol promotes the reaction [Sulindac inhibits the reaction [1,2-Dimethylhydrazine results in decreased expression of CASP3 protein]] (PMID 29999212)
- piclamilast inhibits the reaction [1,2-Dimethylhydrazine results in decreased expression of CASP3 mRNA] (PMID 34627785)
- Sulindac inhibits the reaction [1,2-Dimethylhydrazine results in decreased expression of CASP3 protein] (PMID 29999212)
- asiatic acid inhibits the reaction [1,2-Dimethylhydrazine results in decreased expression of CASP9 protein] (PMID 29108773)
- 4-methoxycinnamic acid inhibits the reaction [1,2-Dimethylhydrazine results in decreased expression of CAT] (PMID 22326950)
- epigallocatechin gallate inhibits the reaction [1,2-Dimethylhydrazine results in decreased activity of CAT protein] (PMID 33754881)
- [Fluorouracil co-treated with Leucovorin co-treated with 1,2-Dimethylhydrazine] results in increased expression of CAT protein (PMID 32524861)
- Gallic Acid inhibits the reaction [1,2-Dimethylhydrazine results in decreased activity of CAT protein] (PMID 31925992)
- hesperetin inhibits the reaction [1,2-Dimethylhydrazine results in decreased activity of CAT protein] (PMID 19497424)
- piclamilast inhibits the reaction [1,2-Dimethylhydrazine results in decreased activity of CAT protein] (PMID 34627785)
- Resveratrol inhibits the reaction [1,2-Dimethylhydrazine results in decreased activity of CAT protein] (PMID 16338953, 19523937)
- asiatic acid inhibits the reaction [1,2-Dimethylhydrazine results in increased expression of CCND1 protein] (PMID 29108773)
- zingerone inhibits the reaction [1,2-Dimethylhydrazine results in increased expression of CCND1] (PMID 30720227)
- [Hemin co-treated with indole-3-carbinol co-treated with 1,2-Dimethylhydrazine] affects the expression of CDH1 mRNA (PMID 29269057)
- Silybin inhibits the reaction [1,2-Dimethylhydrazine results in decreased expression of CDX2 mRNA] (PMID 24740923)
- Silybin inhibits the reaction [1,2-Dimethylhydrazine results in decreased expression of CDX2 protein] (PMID 24740923)
- Artesunate inhibits the reaction [1,2-Dimethylhydrazine results in increased expression of CTNNB1 protein] (PMID 29031619)
- chlorophyllin affects the reaction [1,2-Dimethylhydrazine results in increased mutagenesis of CTNNB1 gene] (PMID 12628520)
- [chlorophyllin affects the reaction [1,2-Dimethylhydrazine results in increased mutagenesis of CTNNB1 gene]] inhibits the reaction [GSK3B protein results in increased phosphorylation of and results in increased ubiquitination of CTNNB1 protein] (PMID 12628520, 12628520)
- epigallocatechin gallate promotes the reaction [Sulindac inhibits the reaction [1,2-Dimethylhydrazine results in increased expression of CTNNB1 protein]] (PMID 29999212)
- kaempferol promotes the reaction [Sulindac inhibits the reaction [1,2-Dimethylhydrazine results in increased expression of CTNNB1 protein]] (PMID 29999212)
- Sulindac inhibits the reaction [1,2-Dimethylhydrazine results in increased expression of CTNNB1 protein] (PMID 29999212)
- hesperetin inhibits the reaction [1,2-Dimethylhydrazine results in increased activity of CYB5A protein] (PMID 19497424)
- asiatic acid inhibits the reaction [1,2-Dimethylhydrazine results in increased activity of CYP2E1 protein] (PMID 29108773)
- hesperetin inhibits the reaction [1,2-Dimethylhydrazine results in increased activity of CYP2E1 protein] (PMID 19497424)
- zingerone inhibits the reaction [1,2-Dimethylhydrazine results in increased expression of CYP2E1 protein] (PMID 30720227)
- [morin co-treated with 1,2-Dimethylhydrazine] results in increased phosphorylation of EIF2A protein (PMID 32028820)
- [1,2-Dimethylhydrazine co-treated with morin] results in increased expression of EIF2AK3 protein (PMID 32028820)
- p-coumaric acid inhibits the reaction [1,2-Dimethylhydrazine results in decreased phosphorylation of EIF2AK3 protein] (PMID 29879413)
- [1,2-Dimethylhydrazine co-treated with p-coumaric acid] results in decreased expression of EIF2S1 protein (PMID 29879413)
- p-coumaric acid inhibits the reaction [1,2-Dimethylhydrazine results in decreased phosphorylation of EIF2S1 protein] (PMID 29879413)
- p-coumaric acid inhibits the reaction [1,2-Dimethylhydrazine results in increased expression of FGF2 protein] (PMID 29879413)
- [1,2-Dimethylhydrazine co-treated with morin] results in increased expression of GPX2 mRNA (PMID 32028820)
- 4-methoxycinnamic acid inhibits the reaction [1,2-Dimethylhydrazine results in decreased expression of GSR] (PMID 22326950)
- epigallocatechin gallate inhibits the reaction [1,2-Dimethylhydrazine results in decreased activity of GSR protein] (PMID 33754881)
- Gallic Acid inhibits the reaction [1,2-Dimethylhydrazine results in decreased activity of GSR protein] (PMID 31925992)
- hesperetin inhibits the reaction [1,2-Dimethylhydrazine results in decreased activity of GSR protein] (PMID 35567572)
- Resveratrol inhibits the reaction [1,2-Dimethylhydrazine results in decreased activity of GSR protein] (PMID 19523937)
- Silybin inhibits the reaction [1,2-Dimethylhydrazine results in decreased expression of GUCY2C mRNA] (PMID 24740923)
- [1,2-Dimethylhydrazine co-treated with morin] results in increased expression of HMOX1 mRNA (PMID 32028820)
- p-coumaric acid inhibits the reaction [1,2-Dimethylhydrazine results in increased expression of HSPA5 protein] (PMID 29879413)
- 2-Acetylaminofluorene inhibits the reaction [[Diethylnitrosamine co-treated with Methylnitrosourea co-treated with Butylhydroxybutylnitrosamine co-treated with diisopropanolnitrosamine co-treated with 1,2-Dimethylhydrazine] results in decreased expression of IFNG protein] (PMID 14736494)
- [Diethylnitrosamine co-treated with Methylnitrosourea co-treated with Butylhydroxybutylnitrosamine co-treated with diisopropanolnitrosamine co-treated with 1,2-Dimethylhydrazine] results in decreased expression of IFNG protein (PMID 14736494)
- bisphenol A inhibits the reaction [[Dietary Fats co-treated with 1,2-Dimethylhydrazine] results in decreased secretion of IL10 protein] (PMID 39788208)
- [Dietary Fats co-treated with 1,2-Dimethylhydrazine] results in decreased secretion of IL10 protein (PMID 39788208)
- [bisphenol A co-treated with Dietary Fats co-treated with 1,2-Dimethylhydrazine] results in increased secretion of IL1B protein (PMID 39788208)
- piclamilast inhibits the reaction [1,2-Dimethylhydrazine results in increased expression of IL1B protein] (PMID 34627785)
- [Diethylnitrosamine co-treated with Methylnitrosourea co-treated with Butylhydroxybutylnitrosamine co-treated with diisopropanolnitrosamine co-treated with 1,2-Dimethylhydrazine] results in decreased expression of IL2 protein (PMID 14736494)
- epigallocatechin gallate inhibits the reaction [1,2-Dimethylhydrazine results in increased expression of IL6 protein] (PMID 33754881)
- Fluorouracil inhibits the reaction [1,2-Dimethylhydrazine results in increased expression of IL6 protein] (PMID 25824412)
- hesperetin inhibits the reaction [1,2-Dimethylhydrazine results in increased expression of IL6 protein] (PMID 35567572)
- Hydroxamic Acids inhibits the reaction [1,2-Dimethylhydrazine results in increased expression of IL6 protein] (PMID 25824412)
- p-coumaric acid inhibits the reaction [1,2-Dimethylhydrazine results in increased expression of IL6 mRNA] (PMID 29879413)
- zingerone inhibits the reaction [1,2-Dimethylhydrazine results in increased expression of IL6 protein] (PMID 30720227)
- [1,2-Dimethylhydrazine co-treated with morin] results in increased expression of MGST1 mRNA (PMID 32028820)
- Artesunate inhibits the reaction [1,2-Dimethylhydrazine results in increased expression of MKI67 protein] (PMID 29031619)
- Aspirin inhibits the reaction [1,2-Dimethylhydrazine results in increased expression of MKI67 protein] (PMID 29031619)
- Capsaicin inhibits the reaction [1,2-Dimethylhydrazine results in increased expression of MKI67 protein] (PMID 29155087)
- zingerone inhibits the reaction [1,2-Dimethylhydrazine results in increased expression of MKI67 protein] (PMID 30720227)
- Artesunate inhibits the reaction [1,2-Dimethylhydrazine results in increased expression of MMP9 protein] (PMID 29031619)
- Aspirin inhibits the reaction [1,2-Dimethylhydrazine results in increased expression of MMP9 protein] (PMID 29031619)
- piclamilast inhibits the reaction [1,2-Dimethylhydrazine results in increased phosphorylation of MTOR protein] (PMID 34627785)
- [1,2-Dimethylhydrazine co-treated with morin] affects the localization of NFE2L2 protein (PMID 32028820)
- zingerone inhibits the reaction [1,2-Dimethylhydrazine results in increased expression of NFE2L2 protein] (PMID 30720227)
- p-coumaric acid inhibits the reaction [1,2-Dimethylhydrazine results in increased phosphorylation of NFKBIA protein] (PMID 29879413)
- Gallic Acid inhibits the reaction [1,2-Dimethylhydrazine results in increased expression of NOS2 protein] (PMID 31925992)
- hesperetin inhibits the reaction [1,2-Dimethylhydrazine results in increased expression of NOS2 protein] (PMID 35567572)
- Vanadium inhibits the reaction [1,2-Dimethylhydrazine results in increased expression of NOS2 mRNA] (PMID 18155637)
- zingerone inhibits the reaction [1,2-Dimethylhydrazine results in increased expression of NOS2 protein] (PMID 30720227)
- asiatic acid inhibits the reaction [1,2-Dimethylhydrazine results in decreased activity of NQO1 protein] (PMID 29108773)
- hesperetin inhibits the reaction [1,2-Dimethylhydrazine results in decreased activity of NQO1 protein] (PMID 19497424)
- Artesunate inhibits the reaction [1,2-Dimethylhydrazine results in increased expression of PCNA protein] (PMID 29031619)
- asiatic acid inhibits the reaction [1,2-Dimethylhydrazine results in increased expression of PCNA protein] (PMID 29108773)
- Betulinic Acid inhibits the reaction [1,2-Dimethylhydrazine results in increased expression of PCNA protein] (PMID 34541749)
- epigallocatechin gallate promotes the reaction [Sulindac inhibits the reaction [1,2-Dimethylhydrazine results in increased expression of PCNA protein]] (PMID 29999212)
- Gallic Acid inhibits the reaction [1,2-Dimethylhydrazine results in increased expression of PCNA protein] (PMID 31925992)
- kaempferol promotes the reaction [Sulindac inhibits the reaction [1,2-Dimethylhydrazine results in increased expression of PCNA protein]] (PMID 29999212)
- piclamilast inhibits the reaction [1,2-Dimethylhydrazine results in increased expression of PCNA protein] (PMID 34627785)
- Sulindac inhibits the reaction [1,2-Dimethylhydrazine results in increased expression of PCNA protein] (PMID 29999212)
- zingerone inhibits the reaction [1,2-Dimethylhydrazine results in increased expression of PCNA protein] (PMID 30720227)
- asiatic acid inhibits the reaction [1,2-Dimethylhydrazine results in increased activity of POR protein] (PMID 29108773)
- hesperetin inhibits the reaction [1,2-Dimethylhydrazine results in increased activity of POR protein] (PMID 19497424)
- p-coumaric acid inhibits the reaction [1,2-Dimethylhydrazine results in increased expression of PTGER2 mRNA] (PMID 29879413)
- [1,2-Dimethylhydrazine co-treated with Dietary Fats] results in increased expression of PTGS2 protein (PMID 22750881)
- Betulinic Acid inhibits the reaction [1,2-Dimethylhydrazine results in increased expression of PTGS2 protein] (PMID 34541749)
- epigallocatechin gallate inhibits the reaction [1,2-Dimethylhydrazine results in increased expression of PTGS2 protein] (PMID 33754881)
- epigallocatechin gallate promotes the reaction [Sulindac inhibits the reaction [1,2-Dimethylhydrazine results in increased expression of PTGS2 protein]] (PMID 29999212)
- Gallic Acid inhibits the reaction [1,2-Dimethylhydrazine results in increased expression of PTGS2 protein] (PMID 31925992)
- hesperetin inhibits the reaction [1,2-Dimethylhydrazine results in increased expression of PTGS2 protein] (PMID 35567572)
- p-coumaric acid inhibits the reaction [1,2-Dimethylhydrazine results in increased expression of PTGS2 mRNA] (PMID 29879413)
- Sulindac inhibits the reaction [1,2-Dimethylhydrazine results in increased expression of PTGS2 protein] (PMID 29999212)
- zingerone inhibits the reaction [1,2-Dimethylhydrazine results in increased expression of PTGS2 protein] (PMID 30720227)
- piclamilast inhibits the reaction [1,2-Dimethylhydrazine results in increased phosphorylation of RASGRF1 protein] (PMID 34627785)
- epigallocatechin gallate inhibits the reaction [1,2-Dimethylhydrazine results in increased expression of RELA protein] (PMID 33754881)
- Gallic Acid inhibits the reaction [1,2-Dimethylhydrazine results in increased expression of RELA protein] (PMID 31925992)
- hesperetin inhibits the reaction [1,2-Dimethylhydrazine results in increased expression of RELA protein] (PMID 35567572)
- p-coumaric acid inhibits the reaction [1,2-Dimethylhydrazine results in increased phosphorylation of RELA protein] (PMID 29879413)
- piclamilast inhibits the reaction [1,2-Dimethylhydrazine results in increased expression of RELA protein] (PMID 34627785)
- zingerone inhibits the reaction [1,2-Dimethylhydrazine results in increased expression of RELA protein] (PMID 30720227)
- Dietary Fats inhibits the reaction [1,2-Dimethylhydrazine results in increased expression of SLC6A4 mRNA] (PMID 22750881)
- Fluorouracil inhibits the reaction [1,2-Dimethylhydrazine results in increased expression of TNF protein] (PMID 25824412)
- [Hemin co-treated with indole-3-carbinol co-treated with 1,2-Dimethylhydrazine] affects the expression of TNF mRNA (PMID 29269057)
- hesperetin inhibits the reaction [1,2-Dimethylhydrazine results in increased expression of TNF protein] (PMID 35567572)
- Hydroxamic Acids inhibits the reaction [1,2-Dimethylhydrazine results in increased expression of TNF protein] (PMID 25824412)
- p-coumaric acid inhibits the reaction [1,2-Dimethylhydrazine results in increased expression of TNF mRNA] (PMID 29879413)
- piclamilast inhibits the reaction [1,2-Dimethylhydrazine results in increased expression of TNF protein] (PMID 34627785)
- zingerone inhibits the reaction [1,2-Dimethylhydrazine results in increased expression of TNF protein] (PMID 30720227)
